Organism: Escherichia coli K-12 MG1655
EC: 4.1.2.50
General function: Coenzyme transport and metabolism
Specific function: Catalyzes the conversion of 7,8-dihydroneopterin triphosphate (H2NTP) to 6-carboxy-5,6,7,8-tetrahydropterin (CPH4) and acetaldehyde. Can also convert 6-pyruvoyltetrahydropterin (PPH4) and sepiapterin to CPH4; these 2 compounds are probably intermediates in the reaction from H2NTP

Metabolites
6-Carboxy-5,6,7,8-tetrahydropterin; 7,8-dihydroneopterin 3'-triphosphate; Acetaldehyde; Dihydroneopterin triphosphate; Dyspropterin; Hydrogen ion; Triphosphate; Water

Gene Ontology
Function: 6-pyruvoyltetrahydropterin synthase activity; binding; carbon-oxygen lyase activity; carbon-oxygen lyase activity, acting on phosphates; catalytic activity; cation binding; ion binding; lyase activity; metal ion binding
Process: biosynthetic process; cellular biosynthetic process; heterocycle biosynthetic process; metabolic process; pteridine and derivative biosynthetic process; tetrahydrobiopterin biosynthetic process

References
PMID 9278503, PMID 16738553, PMID 19231875

Protein: 6-carboxy-5,6,7,8-tetrahydropterin synthase (queD, b2765, UniProt P65870); also called CPH4 synthase, Queuosine biosynthesis protein queD